Sodium Selenite
Ctenopharyngodon idella, Comparative Toxicogenomics Database, MeSH D018038

Interactions in context:
- Sodium Selenite inhibits the reaction [Copper Sulfate results in decreased expression of ACACA mRNA] (PMID 24854705)
- Sodium Selenite inhibits the reaction [Copper Sulfate results in decreased expression of CPT1A mRNA] (PMID 24854705)
- Sodium Selenite inhibits the reaction [Copper Sulfate results in decreased expression of FASN mRNA] (PMID 24854705)
- Sodium Selenite affects the reaction [Copper Sulfate affects the expression of LIPEA mRNA] (PMID 24854705)
- Sodium Selenite affects the reaction [Copper Sulfate affects the expression of PPARAA mRNA] (PMID 24854705)
- Sodium Selenite inhibits the reaction [Copper Sulfate results in decreased expression of SREBF1 mRNA] (PMID 24854705)

Effects on cell and tissue processes:
- Sodium Selenite inhibits the reaction [Copper Sulfate results in increased carnitine shuttle], in Hepatocytes (PMID 24854705)
- Sodium Selenite promotes the reaction [Copper Sulfate results in increased NADPH regeneration], in Hepatocytes (PMID 24854705)
- Sodium Selenite promotes the reaction [Copper Sulfate results in increased pentose-phosphate shunt, oxidative branch], in Hepatocytes (PMID 24854705)
- Sodium Selenite promotes the reaction [Copper Sulfate results in increased positive regulation of malate dehydrogenase (decarboxylating) (NADP+) activity], in Hepatocytes (PMID 24854705)
- Sodium Selenite inhibits the reaction [[Copper Sulfate affects regulation of triglyceride metabolic process] which results in increased abundance of Triglycerides], in Hepatocytes (PMID 24854705)
